Organism: Arabidopsis thaliana
Category: Metabolite Pathway / Metabolic

## Reactions
1. Chorismate => Prephenate; EC 5.4.99.5
2. Prephenate + L-Glutamic acid <=> L-Arogenate + Oxoglutaric acid; enzyme: Bifunctional aspartate aminotransferase and glutamate/aspartate-prephenate aminotransferase (AAT); EC 2.6.1.1,2.6.1.78, 2.6.1.79; in Chloroplast
3. L-Arogenate + NADP => Carbon dioxide + NADPH + L-Tyrosine; enzyme: Arogenate dehydrogenase (AT5G34930, AT1G15710); EC 1.3.1.78; in Chloroplast
4. Oxoglutaric acid + L-Tyrosine => 4-Hydroxyphenylpyruvic acid + L-Glutamic acid; enzyme: L-tryptophan--pyruvate aminotransferase (TAR1, TAA1, TAR2), aspartate transaminase (ACS10, ACS12); in Cytosol
5. Hydrogen Ion + 4-Hydroxyphenylpyruvic acid => Carbon dioxide + 4-Hydroxyphenylacetaldehyde; enzyme: pyruvate decarboxylase (AT5G01320, PDC3, AT4G33070, PDC2); EC 4.1.1.-,4.1.1.1
6. 4-Hydroxyphenylpyruvic acid + Oxygen => Carbon dioxide + Homogentisic acid; enzyme: 4-hydroxyphenylpyruvate dioxygenase (PDS1); EC 1.13.11.27; in Cytosol
7. Oxygen + Homogentisic acid => Hydrogen Ion + Maleylacetoacetic acid; enzyme: Homogentisate 1,2-dioxygenase (HGO); EC 1.13.11.5; in Cytosol
8. Maleylacetoacetic acid => 4-Fumarylacetoacetic acid; enzyme: Glutathione S-transferase Z1 (GSTZ1); EC 2.5.1.18,5.2.1.-; in Cytosol
9. 4-Fumarylacetoacetic acid + Water => Acetoacetic acid + Fumaric acid + Hydrogen Ion; enzyme: Fumarylacetoacetase (AT1G12050); in Cytosol

## Proteins
Tryptophan aminotransferase-related protein 1 (TAR1, Q9LR29); L-tryptophan--pyruvate aminotransferase 1 (TAA1, Q9S7N2); Fumarylacetoacetase (AT1G12050, Q8RW90); Tryptophan aminotransferase-related protein 2 (TAR2, Q94A02); 4-hydroxyphenylpyruvate dioxygenase (PDS1, P93836); Arogenate dehydrogenase 2, chloroplastic (AT1G15710, Q9LMR3); Glutathione S-transferase Z1 (GSTZ1, Q9ZVQ3); Homogentisate 1,2-dioxygenase (HGO, Q9ZRA2); Probable aminotransferase ACS10 (ACS10, Q9LQ10); Probable aminotransferase ACS12 (ACS12, Q8GYY0); Pyruvate decarboxylase 1 (AT4G33070, O82647); Bifunctional aspartate aminotransferase and glutamate/aspartate-prephenate aminotransferase (AAT, Q9SIE1); Pyruvate decarboxylase 3 (PDC3, Q9M039); pyruvate decarboxylase 2 (PDC2, Q9FFT4); Pyruvate decarboxylase 4 (AT5G01320, Q9M040); Arogenate dehydrogenase 1, chloroplastic (AT5G34930, Q944B6)

## Metabolites
4-Fumarylacetoacetic acid; 4-Hydroxyphenylacetaldehyde; 4-Hydroxyphenylpyruvic acid; Acetoacetic acid; Carbon dioxide; Chorismate; Fumaric acid; Homogentisic acid; Hydrogen Ion; L-Arogenate; L-Glutamic acid; L-Tyrosine; Maleylacetoacetic acid; NADP; NADPH; Oxoglutaric acid; Oxygen; Prephenate; Water

## Description
The biosynthesis of tyrosine begins with chorismate interacting with chorismate mutase resulting in a prephenate. Prephenate reacts with a hydrogen ion through a prephenate dehydratase resulting in the release of NADPH, carbon dioxide and 4-hydroxyphenylpyruvate. The latter compound can be turn into tyrosine through two different reversible reactions a) 4-hydroxyphenylpyruvate reacts with alanine through a aromatic amino acid aminotransferase 2 resulting in the release of pyruvate and phenylalanine. b) 4-hydroxyphenylpyruvatereacts with glutamic acid through a amino aci aminotransferase 1 resulting in the release of oxoglutaric acid and phenylalanine. The degradation of phenylalanine begins with the two previous reactions turning phenylalanine back into 4-hydroxyphenylpyruvate. The latter compound reacts with a phenylpyruvate carboxy lyase resulting in the release of phenylacetaldehyde. This latter compound reacts with a alcohol dehydrogenase resulting in the release of tyrosol.

## References
PMID 9330910, PMID 27862469, PMID 14993207, PMID 21102469, PMID 10617197, PMID 11905963, PMID 11130714, PMID 11130712, PMID 9628582, PMID 14593172

Pathway: Tyrosine Metabolism (SMP0002457, PW002612)